CASP1
Organism: Homo sapiens
Identifier: complex of P29466

Regulation collected from pathway and interaction resources:
- AIM2+CASP1+PYCARD complex activates CASP1 [SIGNOR; PMID 30288079]
- CASP1+MEFV+PYCARD complex activates CASP1 [SIGNOR; PMID 30288079]
- CASP1+NAIP+NLRC4+PYCARD complex activates CASP1 [SIGNOR; PMID 30288079]
- CASP1+NLRP1+PYCARD complex activates CASP1 [SIGNOR; PMID 30288079]
- CASP1+NLRP3+PYCARD complex activates CASP1 [SIGNOR; PMID 30288079]

Intercellular roles and location: intracellular, plasma membrane, receptor
NetPath pathways: Androgen receptor (AR)